Organism: Eptatretus stoutii
Specific function: Sodium-dependent, pyrimidine- and purine-selective. Involved in the homeostasis of endogenous nucleosides. Exhibits the transport characteristics of the nucleoside transport system cib or N3 subtype (N3/cib) (with marked transport of both thymidine and inosine). Employs a 2:1 sodium/nucleoside ratio. Also able to transport gemcitabine, 3'-azido-3'-deoxythymidine (AZT), ribavirin and 3-deazauridine (By similarity).
Domains: Gate (PF07670), Nucleos_tra2_C (PF07662), Nucleos_tra2_N (PF01773)

Gene Ontology
Cellular component: integral to plasma membrane
Molecular function: nucleoside transmembrane transporter activity

References
PMID 10455109

Protein: Solute carrier family 28 member 3 (gene SLC28A3, UniProt Q9UA35, HMDBP12300); also called Concentrative Na(+)-nucleoside cotransporter 3, hfCNT